phosphatidylcholine biosynthesis III

Organism: Arabidopsis thaliana
Source: AraCyc PMN 17

Reaction steps:
1. S-adenosyl-L-methionine + O-phosphoethanolamine => H+ + S-adenosyl-L-homocysteine + N-methylethanolamine phosphate (EC 2.1.1.103; 2.1.1.103-RXN)
   enzyme: phosphoethanolamine N-methyltransferase, encoded by AT5G14430, AT1G48600, AT3G18000, AT1G04430, AT5G06050, AT1G73600, AT5G04060
2. H+ + N-methylethanolamine phosphate + CTP => CDP-N-methylethanolamine + pyrophosphate (EC 2.7.7.57; 2.7.7.57-RXN)
   no enzyme is linked to this step in the database
3. CDP-N-methylethanolamine + a 1,2-diacyl-sn-glycerol => a phosphatidyl-N-methylethanolamine + CMP + H+ (EC 2.7.8; RXN4FS-1)
   no enzyme is linked to this step in the database
4. S-adenosyl-L-methionine + a phosphatidyl-N-methylethanolamine => a phosphatidyl-N-dimethylethanolamine + H+ + S-adenosyl-L-homocysteine (EC 2.1.1.71; 2.1.1.71-RXN)
   enzyme: phosphatidyl-N-methylethanolamine N-methyltransferase, encoded by PLMT (AT1G80860)
5. S-adenosyl-L-methionine + a phosphatidyl-N-dimethylethanolamine => a phosphatidylcholine + S-adenosyl-L-homocysteine + H+ (EC 2.1.1.71; RXN4FS-2)
   enzyme: phosphatidyl-N-dimethylethanolamine N-methyltransferase, encoded by PLMT (AT1G80860)

Genes (8): AT5G14430, PMEAMT, XPL1, AT1G04430, AT5G06050, AT1G73600, AT5G04060, PLMT

Identifier: PWY4FS-3
Pathway class: Phosphatidylcholine Biosynthesis
Part of: superpathway of phosphatidylcholine biosynthesis; superpathway of phospholipid biosynthesis II (plants)
References: PMID 16666464, 16666397, 7998981, 438165

Summary:
Supporting evidence for this pathway in Arabidopsis thaliana col: This pathway is on the list of Ubiquitous Plant Pathways (UPP) that was generated for the COMET project, which includes pathways that are thought to be present in all or most land plants. All UPP pathways are automatically imported into databases regardless of Pathologic predictions. Summary from MetaCyc: General Background A phosphatidylcholine is a phosphoglyceride composed of a glycerol backbone esterified to phosphocholine and two fatty acids. Phosphatidylcholine is a major component of eukaryotic cell membranes, in which it accounts for 40-60% of total phospholipids. It is also found in an estimated 10–15% of bacterial taxa, and especially in bacterial symbionts and pathogens of eukaryotes. Phosphatidylcholine is often referred to by the name lecithin, obtained from ancient Greek for egg yolk (lekithos), from which it was originally isolated. There are two variations of the molecular structure, since either an end carbon or a middle carbon of the glycerol can be attached to the phosphocholine. The phosphatidylcholine biosynthetic pathways vary among different organisms, and many variants have been described (see Phosphatidylcholine Biosynthesis). At least four alternative routes have been reported from plants, and additional routes were reported from animals, yeast and bacteria. About This Pathway At least four alternative routes have been reported in plants. The pathway depicted here depends on an initial N-methylation with phospho-base phosphoethanolamine, and followed by two downstream N-methylations on phosphatidyl-bases, phosphatidyl-N-methylethanolamine and phosphatidyl-N-dimethylethanolamine. In plants, phosphatidyl-N-methylethanolamine is believed to be derived from CDP-methylethanolamine, whereas in animals, it is a direct methylation product from phosphatidylethanolamine [PMID 438165]. Radio tracer experiments with crude cell extracts suggested such a pathway in soybean and carrot [PMID 16666464].
